# PLA2G15 (Lysosomal phospholipase A and acyltransferase, Q8NCC3), Homo sapiens

Lipid metabolism enzyme curated in SwissLipids (SLP:000001924). Curated reactions: 18.

- 1,2-di-(9Z-octadecenoyl)-sn-glycero-3-phosphocholine + N-(acetyl)-sphing-4-enine => 1-(9Z-octadecenoyl)-sn-glycero-3-phosphocholine + 1-(9Z)-octadecenoyl-N-acetylsphingosine [RHEA:38704]
- 1 N-(acetyl)-sphing-4-enine + 1 1-octadecanoyl-2-(9Z,12Z)-octadecadienoyl-sn-glycero-3-phosphocholine => 1 1-(9Z,12Z)-octadecadienoyl-N-acetylsphingosine + 1 1-octadecanoyl-sn-glycero-3-phosphocholine [RHEA:57109]
- 1-octadecanoyl-2-(9Z-octadecenoyl)-sn-glycero-3-phosphocholine + N-(acetyl)-sphing-4-enine => 1-octadecanoyl-sn-glycero-3-phosphocholine + 1-(9Z)-octadecenoyl-N-acetylsphingosine [RHEA:38796]
- N-(acetyl)-sphing-4-enine + 1-(9Z-octadecenoyl)-2-octadecanoyl-sn-glycero-3-phosphocholine => 1-(9Z)-octadecenoyl-N-acetylsphingosine + 2-octadecanoyl-sn-glycero-3-phosphocholine [RHEA:38792]
- 1-(9Z-octadecenoyl)-2-hexadecanoyl-sn-glycero-3-phosphocholine + N-(acetyl)-sphing-4-enine => 2-hexadecanoyl-sn-glycero-3-phosphocholine + 1-(9Z)-octadecenoyl-N-acetylsphingosine [RHEA:38768]
- N-(acetyl)-sphing-4-enine + 1-hexadecanoyl-2-(9Z,12Z-octadecadienoyl)-sn-glycero-3-phosphocholine => 1-hexadecanoyl-sn-glycero-3-phosphocholine + 1-(9Z,12Z)-octadecadienoyl-N-acetylsphingosine [RHEA:38808]
- 1-hexadecanoyl-2-(9Z-octadecenoyl)-sn-glycero-3-phosphocholine + N-(acetyl)-sphing-4-enine => 1-(9Z)-octadecenoyl-N-acetylsphingosine + 1-hexadecanoyl-sn-glycero-3-phosphocholine [RHEA:38756]
- N-(acetyl)-sphing-4-enine + 1-hexadecanoyl-2-(5Z,8Z,11Z,14Z-eicosatetraenoyl)-sn-glycero-3-phosphocholine => 1-hexadecanoyl-sn-glycero-3-phosphocholine + 1-(5Z,8Z,11Z,14Z)-eicosatetraenoyl-N-acetylsphingosine [RHEA:38772]
- N-(acetyl)-sphing-4-enine + 1-hexadecanoyl-2-(5Z,8Z,11Z,14Z-eicosatetraenoyl)-sn-glycero-3-phosphocholine => 1-hexadecanoyl-N-acetylsphingosine + 2-(5Z,8Z,11Z,14Z-eicosatetraenoyl)-sn-glycero-3-phosphocholine [RHEA:38776]
- 1 N-(acetyl)-sphing-4-enine + 1 1-octadecanoyl-2-(5Z,8Z,11Z,14Z-eicosatetraenoyl)-sn-glycero-3-phosphocholine => 1 1-octadecanoyl-sn-glycero-3-phosphocholine + 1 1-(5Z,8Z,11Z,14Z)-eicosatetraenoyl-N-acetylsphingosine [RHEA:57117]
- 1 1-octadecanoyl-2-(5Z,8Z,11Z,14Z-eicosatetraenoyl)-sn-glycero-3-phosphocholine + 1 N-(acetyl)-sphing-4-enine => 1 1-octadecanoyl-N-acetylsphingosine + 1 2-(5Z,8Z,11Z,14Z-eicosatetraenoyl)-sn-glycero-3-phosphocholine [RHEA:57121]
- N-(acetyl)-sphing-4-enine + 1-hexadecanoyl-2-(4Z,7Z,10Z,13Z,16Z,19Z-docosahexaenoyl)-sn-glycero-3-phosphocholine => 1-(4Z,7Z,10Z,13Z,16Z,19Z-docosahexaenoyl)-N-acetylsphing-4-enine + 1-hexadecanoyl-sn-glycero-3-phosphocholine [RHEA:38820]
- 1-hexadecanoyl-2-(4Z,7Z,10Z,13Z,16Z,19Z-docosahexaenoyl)-sn-glycero-3-phosphocholine + N-(acetyl)-sphing-4-enine => 1-hexadecanoyl-N-acetylsphingosine + 2-(4Z,7Z,10Z,13Z,16Z,19Z-docosahexaenoyl)-sn-glycero-3-phosphocholine [RHEA:38816]
- 1 1-octadecanoyl-2-(9Z-octadecenoyl)-sn-glycero-3-phospho-L-serine + 1 N-(acetyl)-sphing-4-enine => 1 1-octadecanoyl-sn-glycero-3-phospho-L-serine + 1 1-(9Z)-octadecenoyl-N-acetylsphingosine [RHEA:57137]
- 1 1-octadecanoyl-2-(9Z-octadecenoyl)-sn-glycero-3-phospho-L-serine + 1 N-(acetyl)-sphing-4-enine => 1 1-octadecanoyl-N-acetylsphingosine + 1 2-(9Z-octadecenoyl)-sn-glycero-3-phospho-L-serine [RHEA:57141]
- 1 1-octadecanoyl-2-(9Z-octadecenoyl)-sn-glycero-3-phospho-(1'-sn-glycerol) + 1 N-(acetyl)-sphing-4-enine => 1 2-(9Z-octadecenoyl)-sn-glycero-3-phospho-(1'-sn-glycerol) + 1 1-octadecanoyl-N-acetylsphingosine [RHEA:57145]
- 1 N-(acetyl)-sphing-4-enine + 1 1-octadecanoyl-2-(9Z-octadecenoyl)-sn-glycero-3-phospho-(1'-sn-glycerol) => 1 1-octadecanoyl-sn-glycero-3-phospho-(1'-sn-glycerol) + 1 1-(9Z)-octadecenoyl-N-acetylsphingosine [RHEA:57149]
- 1-O-hexadecyl-2-acetyl-sn-glycerol + 1,2-di-(9Z-octadecenoyl)-sn-glycero-3-phosphocholine => 1-O-hexadecyl-2-acetyl-3-(9Z)-octadecenoyl-sn-glycerol + (9Z)-octadecenoyl-glycero-3-phosphocholine [RHEA:38708]